beta-mangostin
Homo sapiens, Comparative Toxicogenomics Database, MeSH C000728053

Effects on cell and tissue processes:
- beta-mangostin results in decreased cellular metabolic process, in MDA-MB-231 Cells (PMID 32691623)
- beta-mangostin results in decreased cellular metabolic process, in Prostate, Cell Line, Tumor (PMID 32691623)
